Assembling Disease Networks From Causal Interaction Resources
Assembling Disease Networks From Causal Interaction Resources. Gianni Cesareni, et al. Front Genet. 2021;12:694468. PMC8226215, F1

Different representations of protein interactions. (A) Experimental methods can either provide evidence that support a physical contact between two proteins to form a complex (physical interaction) or a modulation of the activity of a target protein caused by the activity of a parent protein (causal interaction). (B) Different graphical representation of the same biological statement: PTPRJ dephosphorylates and inhibits MAPK1 (Sacco et al., ). Three distinct models to represent protein relationships supported by different experimental evidence: undirected PPI, activity-flow and process description. (C) The EGFR signaling pathway represented as an undirected protein-protein interaction network (PPI), as activity-flow network (AF) and a process-description network (PD). *indicates the modified form of a given protein node.

Candidate Homo sapiens genes, from OCR of the figure and alias matching: PTPRJ, EGF, EGFR, MAPK1, GRB2
